One subsystem of Moore2023 - Gloeocapsopsis dulcis model  (BioModels MODEL2303050001), a genome-scale metabolic model of Gloeocapsopsis dulcis: 1 reaction.
The model assigns no subsystems; reactions are grouped by the KEGG pathway of their KEGG reaction, so a group may be only a fragment of its pathway.

1. acetaldehyde:NAD+ oxidoreductase (CoA-acetylating), EC 1.2.1.10
   NAD + CoA + Acetaldehyde ⇌ NADH + Acetyl-CoA + H+  (cytosol)

Subsystem: Dioxin degradation